1-octadecanoyl-2-(4Z,7Z,10Z,13Z,16Z,19Z-docosahexaenoyl)-sn-glycero-3-phosphoethanolamine + L-serine = 1-octadecanoyl-2-(4Z,7Z,10Z,13Z,16Z,19Z-docosahexaenoyl)-sn-glycero-3-phosphoserine + ethanolamine
Rhea reaction RHEA:41492

Left side:
- 1-octadecanoyl-2-(4Z,7Z,10Z,13Z,16Z,19Z-docosahexaenoyl)-sn-glycero-3-phosphoethanolamine [1-octadecanoyl-2-(4Z,7Z,10Z,13Z,16Z,19Z-docosahexaenoyl)-sn-glycero-3-phosphoethanolamine zwitterion]: CHEBI:78266; formula C45H78NO8P, charge 0; SMILES CC/C=C\C/C=C\C/C=C\C/C=C\C/C=C\C/C=C\CCC(=O)O[C@H](COC(=O)CCCCCCCCCCCCCCCCC)COP(=O)([O-])OCC[NH3+]
- L-serine [L-serine zwitterion]: CHEBI:33384; formula C3H7NO3, charge 0; SMILES [NH3+][C@@H](CO)C(=O)[O-]
Right side:
- 1-octadecanoyl-2-(4Z,7Z,10Z,13Z,16Z,19Z-docosahexaenoyl)-sn-glycero-3-phosphoserine [1-octadecanoyl-2-(4Z,7Z,10Z,13Z,16Z,19Z-docosahexaenoyl)-sn-glycero-3-phosphoserine(1−)]: CHEBI:78265; formula C46H77NO10P, charge -1; SMILES CC/C=C\C/C=C\C/C=C\C/C=C\C/C=C\C/C=C\CCC(=O)O[C@H](COC(=O)CCCCCCCCCCCCCCCCC)COP(=O)([O-])OC[C@H]([NH3+])C(=O)[O-]
- ethanolamine [ethanolaminium(1+)]: CHEBI:57603; formula C2H8NO, charge 1; SMILES [NH3+]CCO
Reaction SMILES (left to right): CC/C=C\C/C=C\C/C=C\C/C=C\C/C=C\C/C=C\CCC(=O)O[C@H](COC(=O)CCCCCCCCCCCCCCCCC)COP(=O)([O-])OCC[NH3+].[NH3+][C@@H](CO)C(=O)[O-]>>CC/C=C\C/C=C\C/C=C\C/C=C\C/C=C\C/C=C\CCC(=O)O[C@H](COC(=O)CCCCCCCCCCCCCCCCC)COP(=O)([O-])OC[C@H]([NH3+])C(=O)[O-].[NH3+]CCO
Status: approved, chemically balanced.

Enzymes curated in Swiss-Prot (7 proteins, 7 organisms):
- Mus musculus (Mouse): Ptdss2, Phosphatidylserine synthase 2 (Q9Z1X2; physiological direction left-to-right; experimental; PMID:23071296)
- Cricetulus griseus (Chinese hamster) (Cricetulus barabensis griseus): PTDSS2, Phosphatidylserine synthase 2 (O08888; physiological direction left-to-right; by similarity)
- Danio rerio (Zebrafish) (Brachydanio rerio): ptdss2, Phosphatidylserine synthase 2 (E7EY42; physiological direction left-to-right; by similarity)
- Gallus gallus (Chicken): PTDSS1, Phosphatidylserine synthase 2 (E1BYA3; physiological direction left-to-right; by similarity)
- Homo sapiens (Human): PTDSS2, Phosphatidylserine synthase 2 (Q9BVG9; physiological direction left-to-right; by similarity)
- Rattus norvegicus (Rat): Ptdss2, Phosphatidylserine synthase 2 (B2GV22; physiological direction left-to-right; by similarity)
- Xenopus tropicalis (Western clawed frog) (Silurana tropicalis): ptdss2, Phosphatidylserine synthase 2 (Q08D11; physiological direction left-to-right; by similarity)

Literature: PMID:23071296
